MNXR132806: beta-lactamase

Reaction: carbenicillin + H2O = Substituted beta-amino acid
Not balanced or not checked.
Compounds:
- carbenicillin (MNXM729541; chebi:3393), C17H18N2O6S, charge 0, SMILES CC1(C)S[C@@H]2[C@H](NC(=O)C(C(=O)O)C3=CC=CC=C3)C(=O)N2[C@H]1C(=O)O
- H2O (WATER; mnx:WATER), H2O, charge 0, SMILES [H]O[H]
- Substituted beta-amino acid (MNXM740674; sabiorkM:6865)
EC numbers: 3.5.2.6 (beta-lactamase)

The same reaction in each source database:
- SABIO-RK 6598: H2O + Carbenicillin = Substituted beta-amino acid
